Reaction: [N-acetylglucosamine-N-acetylmuramoyl-L-alanyl-D-glutamyl-L-lysyl-D-alanyl-D-alanine]2 diphospho-undecaprenyl + 2 H2O = 2 D-alanine + di-trans,octa-cis-undecaprenyl diphosphate + a peptidoglycan with D,D cross-links (meso-diaminopimelate containing)
Not balanced or not checked.
Compounds:
- [N-acetylglucosamine-N-acetylmuramoyl-L-alanyl-D-glutamyl-L-lysyl-D-alanyl-D-alanine]2 diphospho-undecaprenyl (MNXM10536; seedM:cpd23308), C135H214N16O49P2, charge -6, SMILES CC(=O)N[C@H]1[C@H](O[C@H]2[C@H](O[C@H](C)C(=O)N[C@@H](C)C(=O)N[C@H](CCC(=O)N[C@@H](CCC[C@@H]([NH3+])C(=O)[O-])C(=O)N[C@H](C)C(=O)N[C@H](C)C(=O)[O-])C(=O)[O-])[C@@H](NC(C)=O)[C@@H](OP(=O)([O-])OP(=O)([O-])OC/C=C(/C)CC/C=C(/C)CC/C=C(/C)CC/C=C(/C)CC/C=C(/C)CC/C=C(/C)CC/C=C(/C)CC/C=C(/C)CC/C=C(\C)CC/C=C(\C)CCC=C(C)C)O[C@@H]2CO)O[C@H](CO)[C@@H](O[C@H]2O[C@H](CO)[C@@H](O[C@@H]3O[C@H](CO)[C@@H](O)[C@H](O)[C@H]3NC(C)=O)[C@H](O[C@H](C)C(=O)N[C@@H](C)C(=O)N[C@H](CCC(=O)N[C@@H](CCC[C@@H]([NH3+])C(=O)[O-])C(=O)N[C@H](C)C(=O)N[C@H](C)C(=O)[O-])C(=O)[O-])[C@H]2NC(C)=O)[C@@H]1O
- H2O (WATER; mnx:WATER), H2O, charge 0, SMILES [H]O[H]
- D-alanine (MNXM1105731; chebi:57416), C3H7NO2, charge 0, SMILES C[C@@H]([NH3+])C(=O)[O-]
- di-trans,octa-cis-undecaprenyl diphosphate (MNXM1364683; chebi:58405), C55H89O7P2, charge -3, SMILES CC(C)=CCC/C(C)=C/CC/C(C)=C/CC/C(C)=C\CC/C(C)=C\CC/C(C)=C\CC/C(C)=C\CC/C(C)=C\CC/C(C)=C\CC/C(C)=C\CC/C(C)=C\COP(=O)([O-])OP(=O)([O-])[O-]
- a peptidoglycan with D,D cross-links (meso-diaminopimelate containing) (MNXM15411; seedM:cpd23318), C267H421N31O96P4, charge -12, SMILES CC(=O)N[C@H]1[C@H](O[C@H]2[C@H](O[C@H](C)C(=O)N[C@@H](C)C(=O)N[C@H](CCC(=O)N[C@@H](CCC[C@@H]([NH3+])C(=O)[O-])C(=O)N[C@H](C)C(=O)N[C@H](C)C(=O)[O-])C(=O)[O-])[C@@H](NC(C)=O)[C@@H](OP(=O)([O-])OP(=O)([O-])OC/C=C(/C)CC/C=C(/C)CC/C=C(/C)CC/C=C(/C)CC/C=C(/C)CC/C=C(/C)CC/C=C(/C)CC/C=C(/C)CC/C=C(\C)CC/C=C(\C)CCC=C(C)C)O[C@@H]2CO)O[C@H](CO)[C@@H](O[C@H]2O[C@H](CO)[C@@H](O[C@@H]3O[C@H](CO)[C@@H](O)[C@H](O)[C@H]3NC(C)=O)[C@H](O[C@H](C)C(=O)N[C@@H](C)C(=O)N[C@H](CCC(=O)N[C@@H](CCC[C@@H]([NH3+])C(=O)[O-])C(=O)N[C@H](C)C(=O)N[C@H](CCC[C@H](NC(=O)CC[C@@H](NC(=O)[C@H](C)NC(=O)[C@@H](C)O[C@@H]3[C@@H](NC(C)=O)[C@@H](OP(=O)([O-])OP(=O)([O-])OC/C=C(/C)CC/C=C(/C)CC/C=C(/C)CC/C=C(/C)CC/C=C(/C)CC/C=C(/C)CC/C=C(/C)CC/C=C(\C)CC/C=C(\C)CC/C=C(\C)CCC=C(C)C)O[C@H](CO)[C@H]3O[C@@H]3O[C@H](CO)[C@@H](O[C@H]4O[C@H](CO)[C@@H](O[C@H]5O[C@H](CO)[C@@H](O)[C@H](O)[C@H]5NC(C)=O)[C@H](O[C@H](C)C(=O)N[C@@H](C)C(=O)N[C@H](CCC(=O)N[C@@H](CCC[C@@H]([NH3+])C(=O)[O-])C(=O)N[C@H](C)C(=O)N[C@H](C)C(=O)[O-])C(=O)[O-])[C@H]4NC(C)=O)[C@H](O)[C@H]3NC(C)=O)C(=O)[O-])C(=O)N[C@H](C)C(=O)N[C@H](C)C(=O)[O-])C(=O)[O-])C(=O)[O-])[C@H]2NC(C)=O)[C@@H]1O

The same reaction in each source database:
- ModelSEED: 2 H2O + [N-acetylglucosamine-N-acetylmuramoyl-L-alanyl-D-glutamyl-L-lysyl-D-alanyl-D-alanine]2 diphospho-undecaprenyl = 2 D-Alanine + Bactoprenyl diphosphate + a peptidoglycan with D,D cross-links (meso-diaminopimelate containing)

Names: peptidoglycan transpeptidase (Gtam-negative bacteria); RXN-11302.c; RXN-11302.p; serine-type D-Ala-D-Ala carboxypeptidase
EC numbers: 3.4.16.4 (serine-type D-Ala-D-Ala carboxypeptidase)
Source identifiers: ModelSEED rxn21618, ModelSEED rxn21619
MetaNetX MNXR175978
